ι-carrageenan degradation (MetaCyc pathway)

1 reaction in ModelSEED biochemistry, ordered through shared intermediates.

1. H2O + iota-Carrageenan <=> iota-neocarratetraose sulfate + iota-neocarrahexaose sulfate
  iota-carrageenan 4-beta-D-glycanohydrolase (configuration-inverting), rxn17935; EC 3.2.1.157

Classes: Carrageenan Degradation; Polysaccharide Degradation; Polymeric Compound Degradation; Carbohydrate Degradation; Degradation/Utilization/Assimilation